Nlk (MGI:MGI:1201387)
GO-CAM causal activity model. Organism: Mus musculus.

Annotated activities:
- Nlk acts causally upstream of or within protein autophosphorylation [direct assay: PMID 9448268]
- Nlk has protein kinase activity [direct assay: PMID 9448268]
Other statements:
- Nlk (located in nucleus) [direct assay: PMID 9448268]